Data on one enzyme class from the literature (BRENDA) (part 5 of 14)
Reaction: O-acetyl-L-serine + hydrogen sulfide = L-cysteine + acetate

Inhibitors (-) (continued):
- 5-[[([1,1'-biphenyl]-3-yl)carbamoyl]amino]-2-hydroxybenzoic acid (inhibits both isoforms CysK1 and CysK2 and O-phosphoserine sulfhydrylase CysM); Mycobacterium tuberculosis [Brunner 2017]
- 6-(1,3,4-thiadiazol-2-ylcarbamoyl)cyclohex-3-ene-1-carboxylic acid; Salmonella enterica subsp. enterica serovar Typhimurium [Spyrakis 2013b]
- 6-[(pyridin-4-ylmethyl)carbamoyl]cyclohex-3-ene-1-carboxylic acid; Salmonella enterica subsp. enterica serovar Typhimurium [Spyrakis 2013b]
- 6-methyl-4,5,6,7-tetrahydro-1,2-benzoxazole-5,6-dicarboxylic acid; Salmonella enterica subsp. enterica serovar Typhimurium [Spyrakis 2013b]
- 6-methyl-7-oxo-6-azabicyclo[3.2.1]oct-2-ene-2,8-dicarboxylic acid; Salmonella enterica subsp. enterica serovar Typhimurium [Spyrakis 2013b]
- 6-methylsulfanyl-1-(3-phenylpropyl)-4,5-dihydro-1H-pyrazolo[3,4-d]pyrimidin-4-one; Entamoeba histolytica [Yadava 2015]
- 6-methylsulfanyl-1-phthalimidopropyl-4(pyrrolidin-1-yl)-1H-pyrazolo[3,4-d]pyrimidine; Entamoeba histolytica [Yadava 2015]
- 8-nitro-4-(2-nitrophenyl)-2-thioxo-2,3,4,4a-tetrahydro-5H-pyrimido[5,4-e][1,3]thiazolo[3,2-a]pyrimidin-5-one (minimum inhibitory concentration against Mycobacterium tuberculosis 0.0309 mM, cytotoxicity against HEK 293T cell 1% at 0.025 mM); Mycobacterium tuberculosis [Jean Kumar 2013]
- 8-nitro-4-[2-(trifluoromethyl)phenyl]-4,4a-dihydro-2H-pyrimido[5,4-e][1,3]thiazolo[3,2-a]pyrimidine-2,5(3H)-dione (minimum inhibitory concentration against Mycobacterium tuberculosis 0.0076 mM, cytotoxicity against HEK 293T cell 5.7% at 0.025 mM); Mycobacterium tuberculosis [Jean Kumar 2013]
- [2-[3-acetyl-1-(2,2-dihydroxyethyl)-4-hydroxy-5-oxo-2,5-dihydro-1H-pyrrol-2-yl]phenyl](hydroxy)oxoammonium; Salmonella enterica subsp. enterica serovar Typhimurium [Spyrakis 2013b]
- [3-[(2-carboxy-3-methyl-8-oxo-5-thia-1-azabicyclo[4.2.0]oct-2-en-7-yl)carbamoyl]-1-methyl-1H-pyrazol-4-yl](hydroxy)oxoammonium; Salmonella enterica subsp. enterica serovar Typhimurium [Spyrakis 2013b]
- [3-[(2-carboxypiperidin-1-yl)sulfonyl]phenyl](hydroxy)oxoammonium; Salmonella enterica subsp. enterica serovar Typhimurium [Spyrakis 2013b]
- acetate; Escherichia coli [Mino 2000]
- acetyl-CoA; Salmonella enterica subsp. enterica serovar Typhimurium [Cook 1978]
- aggreticin; Entamoeba histolytica [Mori 2015]
- AgNO3 (1 mM, 22% inhibition); Escherichia coli [Mino 2000]
- AgNO3 (1 mM, complete loss of activity); Escherichia coli [Zhao 2006]
- Aminooxyacetate (10 mM, 76% inhibition); Arabidopsis thaliana [Bermudez 2010]
- Aminooxyacetate (57% and 64% inhibition at 1 mM, isoenzymes 1 and 2, respectively); Chlamydomonas reinhardtii [Leon 1991]
- cadmium chloride (plants grown in the presence of 0.0178 mM cadmium chloride show 141% increase in activity in leaves, and 189% increase in activity in root, respectively); Lotus japonicus [Pajuelo 2007]
- cadmium chloride (plants grown in the presence of 0.0178 mM cadmium chloride show 150% increase in activity in leaves; plants grown in the presence of 0.0178 mM cadmium chloride show 260% increase in activity in leaves, and 222% increase in activity in root, respectively); Medicago sativa [Pajuelo 2007]
- Cd2+ (55% inhibition at 1 mM); Enterobacter sp. [Yanase 1982b]
- chloroalanine (substrate inhibition); Spinacia oleracea [Warrilow 2000]
- Cl-; Salmonella enterica subsp. enterica serovar Typhimurium [Tai 2001]
- Cl- (HgCl2); Enterobacter sp. [Yanase 1982b]
- Co2+ (complete inhibition at 1 mM); Enterobacter sp. [Yanase 1982b]
- copper sulfate (plants grown in the presence of 0.78 mM copper sulfate show 102% increase in activity in leaves, and 98% increase in activity in root, respectively); Lotus japonicus [Pajuelo 2007]
- copper sulfate (plants grown in the presence of 0.78 mM copper sulfate show 20% increase in activity in leaves, and 110% increase in activity in root, respectively; plants grown in the presence of 0.78 mM copper sulfate show 56% increase in activity in leaves); Medicago sativa [Pajuelo 2007]
- Cu2+; Corynebacterium glutamicum [Wada 2004]
- CuSO4 (1 mM, 99% loss of activity); Escherichia coli [Zhao 2006]
- Cys; Escherichia coli [Mino 2000]
- cystathionine; Pisum sativum [Hock Ng 1978]
- cystathionine (91% inhibition at 10 mM); Trifolium repens [Hock Ng 1978]
- cystathionine (competitive to sulfide); Paracoccus denitrificans [Burnell 1977]
- cystine (competitive versus O-acetyl-L-serine, the cystine-binding residues are highly conserved in all OASS proteins; competitive versus O-acetyl-L-serine, the cystine-binding residues are highly conserved in all OASS proteins. Active site of CysK2cystine binding structure, overview. Cystine occupies the substrate/product binding site of the enzyme); Microcystis aeruginosa [Lu 2014]
- D-cycloserine (82% loss of activity at 5 mM); Salmonella enterica subsp. enterica serovar Typhimurium [Nakamura 1984]
- deacetylkinamycin C; Entamoeba histolytica [Mori 2015]
- deoxyfrenolicin; Entamoeba histolytica [Mori 2015, Mori 2018]
- DYVI (a peptide based on the C-terminus of the partner serine acetyltransferase with which the enzyme forms a complex, competitive inhibition); Leishmania major [Fyfe 2012]
- EDTA (1 mM, 16% inhibition); Escherichia coli [Mino 2000]
- exophillic acid (from Exophiala sp.FKI-7082 , specific for isozyme CS1); Entamoeba histolytica [Mori 2015]
- FeSO4 (1 mM, 96% inhibition); Escherichia coli [Mino 2000]
- FeSO4 (1 mM, 99% loss of activity); Escherichia coli [Zhao 2006]
- Hg2+; Corynebacterium glutamicum [Wada 2004]
- hydroxylamine; Raphanus sativus, Chlamydomonas reinhardtii, Corynebacterium glutamicum [Tamura 1976, Leon 1953, Wada 2004]
- hydroxylamine (10 mM, 71.2% inhibition); Thermus thermophilus [Mizuno 2002]
- hydroxylamine (31% inhibition at 1 mM); Enterobacter sp. [Yanase 1982b]
- hydroxylamine (35% and 48% inhibition at 5 mM, isoenzymes 1 and 2, respectively); Chlamydomonas reinhardtii [Leon 1991]
- hydroxylamine (57% loss of activity at 10 mM, isoenzyme 1'); Spinacia oleracea [Yamaguchi 1998]
- hydroxylamine (complete inhibition at 10 mM, isoenzymes 1 and 2, 90% inhibition at 10 mM, isoenzyme 3); Spinacia oleracea [Yamaguchi 1995]
- iodoacetamide (1 mM, 48% loss of activity); Escherichia coli [Zhao 2006]
- KCN (15.6% inhibition by 1 mM); Thermus thermophilus [Mizuno 2002]
- kerriamycin B; Entamoeba histolytica [Mori 2015]
- kerriamycin C; Entamoeba histolytica [Mori 2015]
- L-cysteine; Pisum sativum, Salmonella enterica subsp. enterica serovar Typhimurium, Synechococcus sp., Lysinibacillus sphaericus, Chlamydomonas reinhardtii [Hock Ng 1978, Cook 1978, Diessner 1981, Nagasawa 1985, Leon 1953]
- L-cysteine (28-41% inhibition at 4.5 mM, isoenzyme-dependent); Rhodocyclus tenuis [Hensel 1983]
- L-cysteine (35% inhibition at 4.5 mM); Allochromatium vinosum [Hensel 1981]
- L-cysteine (50% inhibition at 5 mM, only isoenzyme 1); Chlamydomonas reinhardtii [Leon 1991]
- L-cysteine (66% inhibition at 10 mM); Trifolium repens [Hock Ng 1978]
- L-cysteine (non-competitive); Triticum aestivum [Ascano 1977]
- L-cysteine (not inhibitory up to 3.7 mM); Salmonella enterica subsp. enterica serovar Typhimurium [Becker 1969]
- L-cysteine (substrate inhibition); Spinacia oleracea [Warrilow 2000]
- L-homocysteine (competitive to sulfide); Paracoccus denitrificans [Burnell 1977]
- L-homoserine; Raphanus sativus [Tamura 1976]
- L-homoserine (non-competitive); Triticum aestivum [Ascano 1977]
- lead nitrate (plants grown in the presence of 2.4 mM lead nitrate plus 5 mM EDTA show 176% increase in activity in leaves; plants grown in the presence of 2.4 mM lead nitrate plus 5 mM EDTA show 302% increase in activity in leaves, and 300% increase in activity in root, respectively); Medicago sativa [Pajuelo 2007]
- lead nitrate (plants grown in the presence of 2.4 mM lead nitrate plus 5 mM EDTA show 197% increase in activity in leaves, and 201% increase in activity in root, respectively); Lotus japonicus [Pajuelo 2007]
- methionine; Chlamydomonas reinhardtii [Leon 1953]
- methionine (46% and 37% inhibition at 1 mM, isoenzymes 1 and 2, respectively); Chlamydomonas reinhardtii [Leon 1991]
- methionine (competitive to sulfide); Paracoccus denitrificans, Triticum aestivum [Burnell 1977, Ascano 1977]
- methionine (slight inhibition); Raphanus sativus [Tamura 1976]
- metronidazole; Entamoeba histolytica [Yadava 2015]
- MNDGI (pentapeptide inhibitor; the C-terminal pentapeptide of serine acetyltransferase penetrates into the active site and competes with the substrate O3-acetyl-L-serine, thus inhibiting L-cysteine formation, essential contributor to the binding is the terminal Ile267 (80% interaction energy), Asn266 and Leu265 contribute 10% interaction energy each, pentapeptides of the structure MNxxI (xx are 2 exchangeable amino acids) have inhibitory action); Haemophilus influenzae [Salsi 2010b]
- MNEGI (pentapeptide inhibitor; the C-terminal pentapeptide of serine acetyltransferase penetrates into the active site and competes with the substrate O3-acetyl-L-serine, thus inhibiting L-cysteine formation, essential contributor to the binding is the terminal Ile267 (80% interaction energy), Asn266 and Leu265 contribute 10% interaction energy each, pentapeptides of the structure MNxxI (xx are 2 exchangeable amino acids) have inhibitory action); Haemophilus influenzae [Salsi 2010b]
- MNENI (pentapeptide inhibitor; the C-terminal pentapeptide of serine acetyltransferase penetrates into the active site and competes with the substrate O3-acetyl-L-serine, thus inhibiting L-cysteine formation, essential contributor to the binding is the terminal Ile267 (80% interaction energy), Asn266 and Leu265 contribute 10% interaction energy each, pentapeptides of the structure MNxxI (xx are 2 exchangeable amino acids) have inhibitory action); Haemophilus influenzae [Salsi 2010b]
- MNETI (pentapeptide inhibitor; the C-terminal pentapeptide of serine acetyltransferase penetrates into the active site and competes with the substrate O3-acetyl-L-serine, thus inhibiting L-cysteine formation, essential contributor to the binding is the terminal Ile267 (80% interaction energy), Asn266 and Leu265 contribute 10% interaction energy each, pentapeptides of the structure MNxxI (xx are 2 exchangeable amino acids) have inhibitory action); Haemophilus influenzae [Salsi 2010b]
- MNKGI (pentapeptide inhibitor; the C-terminal pentapeptide of serine acetyltransferase penetrates into the active site and competes with the substrate O3-acetyl-L-serine, thus inhibiting L-cysteine formation, essential contributor to the binding is the terminal Ile267 (80% interaction energy), Asn266 and Leu265 contribute 10% interaction energy each, pentapeptides of the structure MNxxI (xx are 2 exchangeable amino acids) have inhibitory action); Haemophilus influenzae [Salsi 2010b]
- MNKVI (pentapeptide inhibitor; the C-terminal pentapeptide of serine acetyltransferase penetrates into the active site and competes with the substrate O3-acetyl-L-serine, thus inhibiting L-cysteine formation, essential contributor to the binding is the terminal Ile267 (80% interaction energy), Asn266 and Leu265 contribute 10% interaction energy each, pentapeptides of the structure MNxxI (xx are 2 exchangeable amino acids) have inhibitory action); Haemophilus influenzae [Salsi 2010b]
- MNLGI (pentapeptide inhibitor; the C-terminal pentapeptide of serine acetyltransferase penetrates into the active site and competes with the substrate O3-acetyl-L-serine, thus inhibiting L-cysteine formation, essential contributor to the binding is the terminal Ile267 (80% interaction energy), Asn266 and Leu265 contribute 10% interaction energy each, pentapeptides of the structure MNxxI (xx are 2 exchangeable amino acids) have inhibitory action); Haemophilus influenzae [Salsi 2010b]
- MNLNI (pentapeptide inhibitor; wild type pentapeptide of serine acetyltransferase); Haemophilus influenzae [Salsi 2010b]
- MNPHI (pentapeptide inhibitor; the C-terminal pentapeptide of serine acetyltransferase penetrates into the active site and competes with the substrate O3-acetyl-L-serine, thus inhibiting L-cysteine formation, essential contributor to the binding is the terminal Ile267 (80% interaction energy), Asn266 and Leu265 contribute 10% interaction energy each, pentapeptides of the structure MNxxI (xx are 2 exchangeable amino acids) have inhibitory action); Haemophilus influenzae [Salsi 2010b]
- MNVPI (pentapeptide inhibitor; the C-terminal pentapeptide of serine acetyltransferase penetrates into the active site and competes with the substrate O3-acetyl-L-serine, thus inhibiting L-cysteine formation, essential contributor to the binding is the terminal Ile267 (80% interaction energy), Asn266 and Leu265 contribute 10% interaction energy each, pentapeptides of the structure MNxxI (xx are 2 exchangeable amino acids) have inhibitory action); Haemophilus influenzae [Salsi 2010b]
- MNWNI (pentapeptide inhibitor; the C-terminal pentapeptide of serine acetyltransferase penetrates into the active site and competes with the substrate O3-acetyl-L-serine, thus inhibiting L-cysteine formation, essential contributor to the binding is the terminal Ile267 (80% interaction energy), Asn266 and Leu265 contribute 10% interaction energy each, pentapeptides of the structure MNxxI (xx are 2 exchangeable amino acids) have inhibitory action); Haemophilus influenzae [Salsi 2010b]
- MNYDI (interaction of the inhibitory pentapeptide MNYDI with CysK OASS isozyme from Salmonella typhimurium, the MNYDI peptide interacts with the HiCysK active site mainly through H-bonds involving its C-terminal carboxylate and hydrophobic interactions involving the side chains of Ile5 and Tyr3, saturation transfer-difference NMR spectroscopy and docking study, docking simulations and molecular modelling, overview); Haemophilus influenzae [Benoni 2016]
- MNYDI (interaction of the inhibitory pentapeptide MNYDI with CysK OASS isozyme from Salmonella typhimurium, the MNYDI peptide interacts with the HiCysK active site mainly through H-bonds involving its C-terminal carboxylate and hydrophobic interactions involving the side chains of Ile5 and Tyr3, saturation transfer-difference NMR spectroscopy and docking study, docking simulations and molecular modelling, overview; interaction of the inhibitory pentapeptide MNYDI with CysM OASS isozyme from Salmonella typhimurium, saturation transfer-difference NMR spectroscopy and docking study, docking simulations and molecular modelling, overview. In isozyme CysM multiple H-bond interactions are made by Asn2 side chain with S205 side chain and I206 and I209 backbone carbonyl groups); Salmonella enterica subsp. enterica serovar Typhimurium [Benoni 2016]
- MNYDI (pentapeptide inhibitor; the C-terminal pentapeptide of serine acetyltransferase penetrates into the active site and competes with the substrate O3-acetyl-L-serine, thus inhibiting L-cysteine formation, essential contributor to the binding is the terminal Ile267 (80% interaction energy), Asn266 and Leu265 contribute 10% interaction energy each, pentapeptides of the structure MNxxI (xx are 2 exchangeable amino acids) have inhibitory action); Haemophilus influenzae [Salsi 2010b]
- MNYFI (pentapeptide inhibitor; the C-terminal pentapeptide of serine acetyltransferase penetrates into the active site and competes with the substrate O3-acetyl-L-serine, thus inhibiting L-cysteine formation, essential contributor to the binding is the terminal Ile267 (80% interaction energy), Asn266 and Leu265 contribute 10% interaction energy each, pentapeptides of the structure MNxxI (xx are 2 exchangeable amino acids) have inhibitory action); Haemophilus influenzae [Salsi 2010b]
- MNYSI (pentapeptide inhibitor; the C-terminal pentapeptide of serine acetyltransferase penetrates into the active site and competes with the substrate O3-acetyl-L-serine, thus inhibiting L-cysteine formation, essential contributor to the binding is the terminal Ile267 (80% interaction energy), Asn266 and Leu265 contribute 10% interaction energy each, pentapeptides of the structure MNxxI (xx are 2 exchangeable amino acids) have inhibitory action); Haemophilus influenzae [Salsi 2010b]
- Monoiodoacetic acid (1 mM, complete inactivation); Thermus thermophilus [Mizuno 2002]
- N-(furan-2-ylcarbonyl)leucine; Salmonella enterica subsp. enterica serovar Typhimurium [Spyrakis 2013b]
- N-(furan-2-ylcarbonyl)phenylalanine; Salmonella enterica subsp. enterica serovar Typhimurium [Spyrakis 2013b]
- N-(thiophen-2-ylsulfonyl)valine; Salmonella enterica subsp. enterica serovar Typhimurium [Spyrakis 2013b]
- N-[(2,2-dimethyl-4,6-dioxo-1,3-dioxan-5-ylidene)methyl]glutamic acid; Salmonella enterica subsp. enterica serovar Typhimurium [Spyrakis 2013b]
- N-[(2,2-dimethyl-4,6-dioxo-1,3-dioxan-5-ylidene)methyl]leucine; Salmonella enterica subsp. enterica serovar Typhimurium [Spyrakis 2013b]
- N-[(3-carboxybicyclo[2.2.1]hept-5-en-2-yl)carbonyl]glycylglycine; Salmonella enterica subsp. enterica serovar Typhimurium [Spyrakis 2013b]
- N-{4-[(4-amino-3-phenyl-1H-pyrazolo[3,4-d]pyrimidin-1-yl)sulfonyl]phenyl}acetamide; Entamoeba histolytica [Yadava 2015]
- NaN3; Hordeum vulgare [Rosichan 1983]
- nanaomycin A; Entamoeba histolytica [Mori 2015]
- naphthacemycin A; Entamoeba histolytica [Mori 2015]
- NEM (non-competitive); Triticum aestivum [Ascano 1977]
- NH2OH (97% loss of activity at 10 mM); Salmonella enterica subsp. enterica serovar Typhimurium [Nakamura 1984]
- Ni2+; Corynebacterium glutamicum [Wada 2004]
- Ni2+ (complete inhibition at 1 mM); Enterobacter sp. [Yanase 1982b]
- O-acetylserine; Chlamydomonas reinhardtii, Escherichia coli [Leon 1991, Mino 2000]
- O-acetylserine (above 72 mM); Triticum aestivum [Ascano 1977]
- O-acetylserine (at 150 mM); Hordeum vulgare [Rosichan 1983]
- O-acetylserine (substrate inhibition); Spinacia oleracea, Methanosarcina thermophila [Warrilow 2000, Borup 2000b]
- ornidazole; Entamoeba histolytica [Yadava 2015]
- p-chloromercuribenzoate (1 mM, 59% inhibition); Escherichia coli [Mino 2000]
- p-chloromercuribenzoate (14% and 4% inhibition at 1 mM, isoenzymes 1 and 2, respectively); Chlamydomonas reinhardtii [Leon 1991]
- p-chloromercuribenzoate (40% inhibition at 1 mM); Enterobacter sp. [Yanase 1982b]
- p-chloromercuribenzoate (non-competitive); Triticum aestivum [Ascano 1977]
- p-chloromercuriphenylsulfonic acid (46% inhibition at 1 mM); Enterobacter sp. [Yanase 1982b]
- p-hydroxymercuribenzoate; Chlamydomonas reinhardtii [Leon 1953]
- patulin; Entamoeba histolytica [Mori 2015]
- PCMB (1 mM, 97% loss of activity); Escherichia coli [Zhao 2006]
- pencolide (shows cysteine deprivation-dependent antiamebic activity,with 7.6 times lower IC50 in the absence of cysteine than that in the presence of cysteine; shows cysteine deprivation-dependent antiamebic activity,with 7.6 times lower IC50 in the absence of cysteine than that in the presence of cysteine); Entamoeba histolytica [Mori 2018]
- peroxynitrite (nitrating conditions after exposure to peroxynitrite strongly inhibit enzyme activity. Among the isoforms, cytosolic OASA1 is markedly sensitive to nitration. Nitration assays on purified recombinant OASA1 protein lead to 90% reduction of the activity due to inhibition of the enzyme. Inhibition of OASA1 activity upon nitration correlates with the identification of a modified OASA1 protein containing a 3-nitroTyr302 residue. Inhibition caused by Tyr302 nitration on OASA1 activity seems to be due to a drastically reduced O-acetylserine substrate binding to the nitrated protein, and also to reduced stabilization of the pyridoxal-5-phosphate cofactor through hydrogen bonds); Arabidopsis thaliana [Alvarez 2011]
- phenylhydrazine (73% inhibition by 1 mM, 97.4% inhibition by 10 mM); Thermus thermophilus [Mizuno 2002]
- pyridoxal; Saccharomyces cerevisiae [Yamagata 1976a]
- pyridoxal hydrochloride (54% inhibition at 1 mM); Saccharomyces cerevisiae [Yamagata 1976a]
- S-methylcysteine (slight inhibition); Raphanus sativus [Tamura 1976]
- S-sulfocysteine (24% inhibition at 4.5 mM, isoenzyme 1); Rhodocyclus tenuis [Hensel 1983]
- S-sulfocysteine (26% loss of activity at 5 mM); Salmonella enterica subsp. enterica serovar Typhimurium [Nakamura 1984]
- S-sulfocysteine (52% inhibition at 4.5 mM); Allochromatium vinosum [Hensel 1981]
- S2-; Escherichia coli [Mino 2000]
- Semicarbazide (13% inhibition by 1 mM, 38.6% inhibition by 10 mM); Thermus thermophilus [Mizuno 2002]
- Semicarbazide (60% loss of activity at 1 mM); Salmonella enterica subsp. enterica serovar Typhimurium [Nakamura 1984]
- serine (competitive to O-acetylserine); Paracoccus denitrificans [Burnell 1977]
- serine acetyltransferase (serine acetyltransferase (EC 2.3.1.30) can inhibit O-acetylserine sulfhydrylase catalytic activity with a double mechanism, the competition with O-acetylserine for binding to the enzyme active site and the stabilization of a closed conformation that is less accessible to the natural substrate); Haemophilus influenzae [Campanini 2005]
- SO32- (competitive to sulfide); Paracoccus denitrificans [Burnell 1977]
- SO42-; Salmonella enterica subsp. enterica serovar Typhimurium [Tai 2001]
- sodium arsenite (plants grown in the presence of 0.0267 mM sodium arsenite show 108% increase in activity in leaves, and 250% increase in activity in root, respectively; plants grown in the presence of 0.0267 mM sodium arsenite show 120% increase in activity in leaves); Medicago sativa [Pajuelo 2007]
- sodium arsenite (plants grown in the presence of 0.0267 mM sodium arsenite show 109% increase in activity in leaves, and 238% increase in activity in root, respectively); Lotus japonicus [Pajuelo 2007]
- Sodium borohydride (59% inhibition at 1 mM); Enterobacter sp. [Yanase 1982b]
- Sulfide; Rhodocyclus tenuis, Chlamydomonas reinhardtii, Salmonella enterica subsp. enterica serovar Typhimurium, Escherichia coli [Hensel 1983, Leon 1991, Tai 2001, Mino 2000]
- Sulfide (above 107 mM); Triticum aestivum [Ascano 1977]
- Sulfide (above 200 mM); Datura inoxia [Kuske 1994]
- Sulfide (substrate inhibition); Spinacia oleracea [Warrilow 2000]
- tetracycline; Entamoeba histolytica [Mori 2015]
- Thiourea (34% inhibition at 1 mM); Enterobacter sp. [Yanase 1982b]
- tinidazole; Entamoeba histolytica [Yadava 2015]
- trans-1-(4-chlorobenzyl)-2-phenylcyclopropanecarboxylic acid; Salmonella enterica subsp. enterica serovar Typhimurium [Pieroni 2016]
- trans-1-(4-methylbenzyl)-2-phenylcyclopropanecarboxylic acid; Salmonella enterica subsp. enterica serovar Typhimurium [Pieroni 2016]
- trans-1-benzyl-2-phenylcyclopropanecarboxylic acid; Salmonella enterica subsp. enterica serovar Typhimurium [Pieroni 2016]
- trans-1-ethyl-2-phenylcyclopropanecarboxylic acid; Salmonella enterica subsp. enterica serovar Typhimurium [Pieroni 2016]
- trans-1-phenethyl-2-phenylcyclopropanecarboxylic acid; Salmonella enterica subsp. enterica serovar Typhimurium [Pieroni 2016]
- trans-2-phenylcyclopropanecarboxylic acid; Salmonella enterica subsp. enterica serovar Typhimurium [Pieroni 2016]
- trichloroacetic acid (inactivation at 16.6% v/v; inactivation at 16.6% v/v); Microcystis aeruginosa [Lu 2014]
- trifluoroalanine (irreversible but weak inhibitor; irreversible but weak inhibitor); Salmonella enterica subsp. enterica serovar Typhimurium [Franko 2018]
- xanthofulvin (from Penicillium sp. if08054; from Penicillium sp. if08054 , inhibits isozymes CS1 and CS3); Entamoeba histolytica [Mori 2015]
- Zn2+ (1 mM, 94% inhibition); Escherichia coli [Mino 2000]
- Zn2+ (95% inhibition at 1 mM); Enterobacter sp. [Yanase 1982b]
- ZnCl2 (1 mM, 88% loss of activity); Escherichia coli [Zhao 2006]

Enzyme: EC 2.5.1.47: cysteine synthase.

References:
[Burnell 1977] Burnell, J.N.; Whatley, F.R. Sulphur metabolism in Paracoccus denitrificans. Purification, properties and regulation of serine transacetylase, O-acetylserine sulphydrylase and beta-cystathionase (1977), Biochim. Biophys. Acta, 481, 246-265.
[Becker 1969] Becker, M.A.; Kredich, N.M.; Tomkins, G.M. The purification and characterization of O-acetylserine sulfhydrylase-A from Salmonella typhimurium (1969), J. Biol. Chem., 244, 2418-2427.
[Tamura 1976] Tamura, G.; Iwasawa, T.; Masada, M.; Fukushima, K. Some properties of cysteine synthase from radish roots (1976), Agric. Biol. Chem., 40, 637-638.
[Yamagata 1976a] Yamagata, S.; Takeshima, K. O-Acetylserine and O-acetylhomoserine sulfhydrylase of yeast. Further purification and characterization as a pyridoxal enzyme (1976), J. Biochem., 80, 777-785.
[Ascano 1977] Ascano, A.; Nicholas, D.J.D. Purification and properties of O-acetyl-L-serine sulphhydrolase from wheat leaves (1977), Phytochemistry, 16, 889-893.
[Hock Ng 1978] Hock Ng, B.; Anderson, J.W. Chloroplast cysteine synthases of Trifolium repens and Pisum sativum (1978), Biochemistry, 17, 879-885.
[Cook 1978] Cook, P.F.; Wedding, R.T. Cysteine synthetase from Salmonella typhimurium LT-2. Aggregation, kinetic behavior, and effect of modifiers (1978), J. Biol. Chem., 253, 7874-7879.
[Diessner 1981] Diessner, W.; Schmidt, A. Isoenzymes of cysteine synthase in the cyanobacterium Synechococcus 6301 (1981), Z. Pflanzenphysiol., 102, 57-68.
[Hensel 1981] Hensel, G.; Trueper, H.G. O-acetylserine sulfhydrylase and S-sulfocysteine synthase activities of Chromatium vinosum (1981), Arch. Microbiol., 130, 228-233.
[Yanase 1982b] Yanase, H.; Sakai, T.; Tonomura, K. Some properties of a beta-cyanoalanine-forming enzyme of Enterobacter sp. 10-1 (1982), Agric. Biol. Chem., 46, 363-369.
[Hensel 1983] Hensel, G.; Trueper, H.G. O-Acetylserine sulfhydrylase and S-sulfocysteine synthase activities of Rhodospirillum tenue (1983), Arch. Microbiol., 134, 227-232.
[Rosichan 1983] Rosichan, J.L.; Blake, N.; Stallard, R.; Owais, W.M.; Kleinhofs, A.; Nilan, R.A. O-acetylserine (thiol)-lyase from barley converts sodium azide to a mutagenic metabolite (1983), Biochim. Biophys. Acta, 748, 367-373.
[Nakamura 1984] Nakamura, T.; Iwahashi, A.; Eguchi, Y. Enzymatic proof for the identity of the S-sulfocysteine synthase and cysteine synthase B of Salmonella typhimurium (1984), J. Bacteriol., 158, 1122-1127.
[Nagasawa 1985] Nagasawa, T.; Dhillon, G.S.; Ishii, T.; Yamada, H. Enzymatic synthesis of L-cysteine by O-acetylserine sulfhydrylase of 3-chloro-L-alanine resistant Bacillus sphaericus L-118 (1985), J. Bacteriol., 2, 365-367.
[Leon 1953] Leon, J.; Romero, L.C.; Galvan, F.; Vega, J.M. Purification and physicochemical characterization of O-acetyl-L-serine sulfhydrylase from Chlamydomonas reinhardtii (1953), Plant Sci., 53, 93-99.
[Yamaguchi 1995] Yamaguchi, T.; Masada, M. Comparative studies on cysteine synthase isozymes from spinach leaves (1995), Biochim. Biophys. Acta, 1251, 91-98.
[Leon 1991] Leon, J.; Vega, J.M. Separation and regulatory properties of O-acetyl-L-serine sulfhydrylase isoenzymes from Chlamydomonas reinhardtii (1991), Plant Physiol. Biochem., 29, 595-599.
[Kuske 1994] Kuske, C.R.; Ticknor, L.O.; Guzman, E.; Gurley, L.R.; Valdez, J.G.; Thompson, M.E.; Jackson, P.J. Purification and characterization of O-acetylserine sulfhydrylase isoenzymes from Datura innoxia (1994), J. Biol. Chem., 269, 6223-6232.
[Yamaguchi 1998] Yamaguchi, T.; Zhu, X.; Masada, M. Purification and characterization of a novel cysteine synthase isozyme from spinach hydrated seeds (1998), Biosci. Biotechnol. Biochem., 62, 501-507.
[Warrilow 2000] Warrilow, A.G.S.; Hawkesford, M.J. Cysteine synthase (O-acetylserine (thiol) lyase) substrate specificities classify the mitochondrial isoform as a cyanoalanine synthase (2000), J. Exp. Bot., 51, 985-993.
[Tai 2001] Tai, C.H.; Burkhard, P.; Gani, D.; Jenn, T.; Johnson, C.; Cook, P.F. Characterization of the allosteric anion-binding site of O-acetylserine sulfhydrylase (2001), Biochemistry, 40, 7446-7452.
[Mino 2000] Mino, K.; Yamanoue, T.; Sakiyama, T.; Eisaki, N.; Matsuyama, A.; Nakanishi, K. Effects of bienzyme complex formation of cysteine synthetase from Escherichia coli on some properties and kinetics (2000), Biosci. Biotechnol. Biochem., 64, 1628-1640.
[Mizuno 2002] Mizuno, Y.; Miyashita, Y.; Yamagata, S.; Iwama, T.; Akamatsu, T. Cysteine synthase of an extremely thermophilic bacterium, Thermus thermophilus HB8 (2002), Biosci. Biotechnol. Biochem., 66, 549-557.
[Borup 2000b] Borup, B.; Ferry, J.G. O-Acetylserine sulfhydrylase from Methanosarcina thermophila (2000), J. Bacteriol., 182, 45-50.
[Wada 2004] Wada, M.; Awano, N.; Yamazawa, H.; Takagi, H.; Nakamori, S. Purification and characterization of O-acetylserine sulfhydrylase of Corynebacterium glutamicum (2004), Biosci. Biotechnol. Biochem., 68, 1581-1583.
[Zhao 2006] Zhao, C.; Kumada, Y.; Imanaka, H.; Imamura, K.; Nakanishi, K. Cloning, overexpression, purification, and characterization of O-acetylserine sulfhydrylase-B from Escherichia coli (2006), Protein Expr. Purif., 47, 607-613.
[Campanini 2005] Campanini, B.; Speroni, F.; Salsi, E.; Cook, P.F.; Roderick, S.L.; Huang, B.; Bettati, S.; Mozzarelli, A. Interaction of serine acetyltransferase with O-acetylserine sulfhydrylase active site: evidence from fluorescence spectroscopy (2005), Protein Sci., 14, 2115-2124.
[Pajuelo 2007] Pajuelo, E.; Carrasco, J.A.; Romero, L.C.; Chamber, M.A.; Gotor, C. Evaluation of the metal phytoextraction potential of crop legumes. Regulation of the expression of O-acetylserine (thiol)lyase under metal stress (2007), Plant Biol., 9, 672-681.
[Salsi 2010b] Salsi, E.; Bayden, A.S.; Spyrakis, F.; Amadasi, A.; Campanini, B.; Bettati, S.; Dodatko, T.; Cozzini, P.; Kellogg, G.E.; Cook, P.F.; Roderick, S.L.; Mozzarelli, A. Design of O-acetylserine sulfhydrylase inhibitors by mimicking nature (2010), J. Med. Chem., 53, 345-356.
[Bermudez 2010] Bermudez, M.A.; Paez-Ochoa, M.A.; Gotor, C.; Romero, L.C. Arabidopsis S-sulfocysteine synthase activity is essential for chloroplast function and long-day light-dependent redox control (2010), Plant Cell, 22, 403-416.
[Fyfe 2012] Fyfe, P.K.; Westrop, G.D.; Ramos, T.; Mueller, S.; Coombs, G.H.; Hunter, W.N. Structure of Leishmania major cysteine synthase (2012), Acta Crystallogr. Sect. F, 68, 738-743.
[Jean Kumar 2013] Jean Kumar, V.U.; Poyraz, O.; Saxena, S.; Schnell, R.; Yogeeswari, P.; Schneider, G.; Sriram, D. Discovery of novel inhibitors targeting the Mycobacterium tuberculosis O-acetylserine sulfhydrylase (CysK1) using virtual high-throughput screening (2013), Bioorg. Med. Chem. Lett., 23, 1182-1186.
[Alvarez 2011] Alvarez, C.; Lozano-Juste, J.; Romero, L.C.; Garcia, I.; Gotor, C.; Leon, J. Inhibition of Arabidopsis O-acetylserine(thiol)lyase A1 by tyrosine nitration (2011), J. Biol. Chem., 286, 578-586.
[Lu 2014] Lu, M.; Xu, B.Y.; Zhou, K.; Cheng, W.; Jiang, Y.L.; Chen, Y.; Zhou, C.Z. Structural and biochemical analyses of Microcystis aeruginosa O-acetylserine sulfhydrylases reveal a negative feedback regulation of cysteine biosynthesis (2014), Biochim. Biophys. Acta, 1844, 308-315.
[Benoni 2016] Benoni, R.; Pertinhez, T.A.; Spyrakis, F.; Davalli, S.; Pellegrino, S.; Paredi, G.; Pezzotti, A.; Bettati, S.; Campanini, B.; Mozzarelli, A. Structural insight into the interaction of O-acetylserine sulfhydrylase with competitive, peptidic inhibitors by saturation transfer difference-NMR (2016), FEBS Lett., 590, 943-953.
[Mori 2015] Mori, M.; Jeelani, G.; Masuda, Y.; Sakai, K.; Tsukui, K.; Waluyo, D.; Tarwadi, D.; Watanabe, Y.; Nonaka, K.; Matsumoto, A.; Omura, S.; Nozaki, T.; Shiomi, K. Identification of natural inhibitors of Entamoeba histolytica cysteine synthase from microbial secondary metabolites (2015), Front. Microbiol., 6, 962.
[Pieroni 2016] Pieroni, M.; Annunziato, G.; Beato, C.; Wouters, R.; Benoni, R.; Campanini, B.; Pertinhez, T.A.; Bettati, S.; Mozzarelli, A.; Costantino, G. Rational design, synthesis, and preliminary structure-activity relationships of alpha-substituted-2-phenylcyclopropane carboxylic acids as inhibitors of Salmonella typhimurium O-acetylserine sulfhydrylase (2016), J. Med. Chem., 59, 2567-2578.
[Yadava 2015] Yadava, U.; Shukla, B.K.; Roychoudhury, M.; Kumar, D. Pyrazolo[3,4-d]pyrimidines as novel inhibitors of O-acetyl-L-serine sulfhydrylase of Entamoeba histolytica: an in silico study (2015), J. Mol. Model., 21, 96.
[Spyrakis 2013b] Spyrakis, F.; Singh, R.; Cozzini, P.; Campanini, B.; Salsi, E.; Felici, P.; Raboni, S.; Benedetti, P.; Cruciani, G.; Kellogg, G.E.; Cook, P.F.; Mozzarelli, A. Isozyme-specific ligands for O-acetylserine sulfhydrylase, a novel antibiotic target (2013), PLoS ONE, 8, e77558.
[Brunner 2017] Brunner, K.; Steiner, E.M.; Reshma, R.S.; Sriram, D.; Schnell, R.; Schneider, G. Profiling of in vitro activities of urea-based inhibitors against cysteine synthases from Mycobacterium tuberculosis (2017), Bioorg. Med. Chem. Lett., 27, 4582-4587 .
[Mori 2018] Mori, M.; Tsuge, S.; Fukasawa, W.; Jeelani, G.; Nakada-Tsukui, K.; Nonaka, K.; Matsumoto, A.; Omura, S.; Nozaki, T.; Shiomi, K. Discovery of antiamebic compounds that inhibit cysteine synthase from the enteric parasitic protist Entamoeba histolytica by screening of microbial secondary metabolites (2018), Front. Cell. Infect. Microbiol., 8, 409 .
[Franko 2018] Franko, N.; Grammatoglou, K.; Campanini, B.; Costantino, G.; Jirgensons, A.; Mozzarelli, A. Inhibition of O-acetylserine sulfhydrylase by fluoroalanine derivatives (2018), J. Enzyme Inhib. Med. Chem., 33, 1343-1351 .